Organism: Homo sapiens

Regulation collected from pathway and interaction resources:
Signalling regulators without a cited paper, each activates [this complex]: CDC25B, CDC25C [KEGG-MEDICUS]
Signalling regulators without a cited paper, each inhibits [this complex]: CDKN1A, WEE1 [KEGG-MEDICUS]

Intercellular roles and location: intracellular

Target: CCNB3+CDK1
Identifier: complex of P06493_Q8WWL7